MetaCyc pathway class: 3 Chlorotoluene Degradation

ModelSEED biochemistry holds 6 reactions in this class.

Broader classes: Chlorotoluene Degradation; Chloroaromatic Compound Degradation; Chlorinated Compound Degradation; Aromatic Compound Degradation; Degradation/Utilization/Assimilation

Pathways whose reactions all fall in this class (2):
- 3-chlorotoluene degradation I (2 reactions)
- 3-chlorotoluene degradation II (4 reactions)